MNXR137876: ATP:1D-myo-inositol-5-diphosphate-pentakisphosphate phosphotransferase

Reaction: 1D-myo-Inositol 5-diphosphate pentakisphosphate + ATP = 1D-myo-inositol bis(diphosphate) tetrakisphosphate + ADP
Not balanced or not checked.
EC numbers: 2.7.4.24 (diphosphoinositol-pentakisphosphate 1-kinase)

The same reaction in each source database:
- ModelSEED rxn14185 (ATP:1D-myo-inositol-5-diphosphate-pentakisphosphate phosphotransferase; ATP:1D-myo-inositol-5-diphosphate-pentakisphosphatephosphotransferase; R08964): ATP + 1D-myo-Inositol 5-diphosphate pentakisphosphate = ADP + 1D-myo-Inositol bisdiphosphate tetrakisphosphate
